Pathway figure: Signaling pathways required for transformation by v-Src
Paper: Transformation by v-Src: Ras-MAPK and PI3K-mTOR Mediate Parallel Pathways. Elicia Penuel, et al. Mol Biol Cell. 1999 Jun;10(6):1693-1703. PMC25360, Figure 9

Caption: Signaling pathways required for transformation by v-Src. v-Src activates both the Ras-MAPK pathway, which can be inhibited by coexpression of N17Ras or by PD98059, and, in parallel, the PI3K-Akt-mTOR pathway, which can be inhibited by LY294002 or rapamycin. Inhibition of both pathways is required to block transformation. Our data do not exclude the possibility that Src, Ras, and PI3K activate other pathways that are also necessary for transformation.
